hsa-miR-9-5p
Homo sapiens, miRTarBase

Content: experimentally tested microRNA to target interactions; genes are those of the organism named

Repressed targets with strong evidence (90):
- NF1 (neurofibromin 1): Luciferase reporter assay, qRT-PCR, Western blot (site gggaaaaguaagaauuauuugccaaaauaa); PMID 23185366
- SIRT1 (sirtuin 1): In situ hybridization, Luciferase reporter assay; Western blot;qRT-PCR; Luciferase reporter assay (site GAACAGCUAAUCUAGACCAAAGA, GAACAGCUAAUCUAG); Luciferase reporter assay, qRT-PCR, Western blot (site GAACAGCUAAUCUAGACCAAAGA); PMID 21720722, 20362537, 27914878, 27756894
- ELAVL1 (ELAV like RNA binding protein 1): Luciferase reporter assay, qRT-PCR, Western blot; PMID 22310293
- FOXO3 (forkhead box O3): Luciferase reporter assay; Luciferase reporter assay, westernblotting, qrt-pcr; PMID 23509296, 32612392
- HES1 (hes family bHLH transcription factor 1): Luciferase reporter assay, Northern blot, qRT-PCR, Western blot; PMID 27426040
- XRN2 (5'-3' exoribonuclease 2): Western blot; PMID 26089393
- CCNG1 (cyclin G1): Luciferase reporter assay, Microarray, qRT-PCR, Western blot (site .AGUACACAAUGAAAAACCAAAGA); PMID 22761433
- RUNX1 (RUNX family transcription factor 1): Luciferase reporter assay; PMID 26091714
- MYOCD (myocardin): Luciferase reporter assay; PMID 27824808
- NTRK3 (neurotrophic receptor tyrosine kinase 3): Luciferase reporter assay, Western blot (site UCCUACUAGGACCACAAGGGACCAAGGGAAUCAGGGA); Luciferase reporter assay; Luciferase reporter assay, Western blot, Other; PMID 17483472, 19188439, 18973228, 20026422, 21931624
- GDNF (glial cell derived neurotrophic factor): In situ hybridization, Luciferase reporter assay; PMID 26681446
- MTHFD2 (methylenetetrahydrofolate dehydrogenase (NADP+ dependent) 2, methenyltetrahydrofolate cyclohydrolase): Luciferase reporter assay, Western blotting (site GCAACUUACUUUUCCAGCAAAGA//AGUUCAACUGAUCAAACCAAAGG); PMID 37799388
- CXCR4 (C-X-C motif chemokine receptor 4): Luciferase reporter assay (site aagauggcacuuauaaccaaagc, aagauggcacuuauacttgggac); Luciferase reporter assay, Western blot (site AAGAUGGCACOUTOAACCAAAGC , AAGAUGGCACUOAUA C); Immunohistochemistry, In situ hybridization, Luciferase reporter assay, qRT-PCR, Western blot (site AAGAUGGCACUUAUAACCAAAGC); PMID 24170200, 24141785, 32635336
- CREB1 (cAMP responsive element binding protein 1): Luciferase reporter assay, qRT-PCR, Western blot (site aggugcaaugaagaaguguugauugccaaauu); PMID 23185366
- CD34 (CD34 molecule): Western blot; PMID 18308931
- IGF2BP3 (insulin like growth factor 2 mRNA binding protein 3): ELISA, Immunoblot, Immunohistochemistry, Luciferase reporter assay, Western blot; PMID 26429859
- EIF5A2 (eukaryotic translation initiation factor 5A2): Luciferase reporter assay, Western blotting, qRT-PCR; PMID 33380806
- SRSF1 (serine and arginine rich splicing factor 1): Western blot; PMID 26089393
- PRDM1 (PR/SET domain 1): Luciferase reporter assay (site UUAUUCUGCUAAGCCCAAAGA, UCCUUAACUGAAGGUAAACCAAAGC); Luciferase reporter assay; ChIP-seq, FACS, Luciferase reporter assay, qRT-PCR (site UUUAUUCUGCUAAGC--CCAAAGAU, CUUAACUGAAGGUAAACCAAAGC); PMID 18583325, 19956200, 23129528
- FOXO1 (forkhead box O1): Immunohistochemistry, Northern blot, qRT-PCR, Western blot; Luciferase reporter assay; Luciferase reporter assay, qRT-PCR, Western blot (site U------A-----CCAAAGA, U------A------CAA---); Immunohistochemistry, Northern blot, qRT-PCR, Western blot, Luciferase reporter assay, Other; PMID 20028871, 23509296, 26593208, 27003684
- REST (RE1 silencing transcription factor): Luciferase reporter assay, Western blot (site GTTCTTTGGCCAGTTGCCAAAGA, ATTGACTGGGAGGCCAAAGA); Luciferase reporter assay; PMID 19118166, 19137007
- SOCS5 (suppressor of cytokine signaling 5): Luciferase reporter assay; Luciferase reporter assay, qRT-PCR, Western blot (site AUGUAGAACUUUAACCAAAGACUU, AUGUAGAACUUUAUGGUUUCUCUU); PMID 22773185, 27447934
- AP3B1 (adaptor related protein complex 3 subunit beta 1): Luciferase reporter assay, Microarray, qRT-PCR, Western blot (site CUUUUUGCUUUGCUAACCAAAGA, CUUUUUGCUUUGCUAAGCTATGA); PMID 22761433
- MTHFD1 (methylenetetrahydrofolate dehydrogenase, cyclohydrolase and formyltetrahydrofolate synthetase 1): Luciferase reporter assay, qRT-PCR, Western blot (site UGUUAUGCAAUGCUGGAGACa/gUGGUGAAAUAGGCCAAAGAUUUCUUC); PMID 24123340
- DICER1 (dicer 1, ribonuclease III): Luciferase reporter assay, qRT-PCR, Western blot; PMID 22310293
- TM4SF1 (transmembrane 4 L six family member 1): Luciferase reporter assay, qRT-PCR; PMID 26983891
- KPNB1 (karyopherin subunit beta 1): Luciferase reporter assay, qRT-PCR, Western blot; PMID 25696812
- PTEN (phosphatase and tensin homolog): Luciferase reporter assay, Western blotting, qRT-PCR; PMID 32547090
- ATG5 (autophagy related 5): Luciferase reporter assay; PMID 25487826
- MALAT1 (metastasis associated lung adenocarcinoma transcript 1): Immunoprecipitaion, In situ hybridization, Luciferase reporter assay, Next Generation Sequencing (NGS), qRT-PCR, Western blot; PMID 23985560
- DRD2 (dopamine receptor D2): Luciferase reporter assay (site GACUGCAGGUUGGAACCCCAGAGA); PMID 24675081
- TNFAIP8 (TNF alpha induced protein 8): Luciferase reporter assay, qRT-PCR, Western blot; PMID 28127811
- GSK3B (glycogen synthase kinase 3 beta): Luciferase reporter assay (site aaauucacuaccaaaccaaagg); PMID 26891291
- NOTCH1 (notch receptor 1): Luciferase reporter assay, qRT-PCR; PMID 25963903
- ZC3H12A (zinc finger CCCH-type containing 12A): ELISA, Immunoblot, Immunofluorescence, Luciferase reporter assay, qRT-PCR, Western blot; Luciferase reporter assay, qRT-PCR, Western blot; PMID 25917063, 27322373
- CAMKK2 (calcium/calmodulin dependent protein kinase kinase 2): Immunofluorescence, qRT-PCR, Western blot; PMID 27394443
- NFKB1 (nuclear factor kappa B subunit 1): qRT-PCR, Luciferase reporter assay, Western blot (site UCCCACACCGUGUAAACCAAAGC); GFP reporter assay, qRT-PCR, Western blot (site UCCCACACCGUGUAAACCAAAGC, UCCCACACCGUGUAACAAC); GFP reporter assay, Western blot, EGFP reporter assay, qRT-PCR; Reporter assay;Western blot; Luciferase reporter assay, qRT-PCR, Western blot (site  UCCCACACCGUGUAAACCAAAGC); Luciferase reporter assay, qRT-PCR, Western blot; PMID 19702828, 20102618, 22131135, 19289835, 22825752, 27603333, 26248136
- PRTG (protogenin): Immunocytochemistry, Luciferase reporter assay, qRT-PCR, Western blot (site TTCATAATAATTCTGTTACCAAAGAATTTT, GCTCATCAGTATTTTCATACCAAAGACCAT); PMID 24007463
- DYRK1B (dual specificity tyrosine phosphorylation regulated kinase 1B): Luciferase reporter assay, qRT-PCR, Western blot; PMID 25696812
- ETS1 (ETS proto-oncogene 1, transcription factor): Luciferase reporter assay (site GUUUUUUCUCCUUUGUCCAAAGG); Luciferase reporter assay, Other, qrt-pcr; PMID 23383271, 31578247
- STARD13 (StAR related lipid transfer domain containing 13): Luciferase reporter assay; PMID 27402080
- HDAC4 (histone deacetylase 4): Luciferase reporter assay (site ccaaaa, uuuag); PMID 24714615
- UHRF1 (ubiquitin like with PHD and ring finger domains 1): Luciferase reporter assay, Western blot; PMID 25940709
- TUG1 (taurine up-regulated 1): Luciferase reporter assay, qRT-PCR, Western blotting; PMID 33380806
- CUL4A (cullin 4A): Luciferase reporter assay, Immunofluorescence, Immunohistochemistry, Immunoprecipitaion, qRT-PCR, Western blot (site AGCUACCAAAG, UCCAUGGUUUC); PMID 26840256
- MIRLET7D (microRNA let-7d): Luciferase reporter assay (site UUGAUACGUUGGAUGAUGGAGA); PMID 23435502
- PDGFRB (platelet derived growth factor receptor beta): Luciferase reporter assay; PMID 26896308
- CDX2 (caudal type homeobox 2): Flow, Immunohistochemistry, Luciferase reporter assay, Western blot (site AUAGAAAGCUGGACUGACCAAAGA, AUAGAAAGCUGGACUG); PMID 21225631
- NRP1 (neuropilin 1): Luciferase reporter assay, qRT-PCR, Western blot (site UAUGACUACUACAUUCCAAAGAA, UAUGACUACUACAUUGGUUUCUA); PMID 27895497
- PPARA (peroxisome proliferator activated receptor alpha): Luciferase reporter assay (site AAAGACUUGAGCCAUCCAAAGAAACAC, AAAGACUUGAGCCAUtagcgtAAACAC); PMID 23525285
- ONECUT2 (one cut homeobox 2): Luciferase reporter assay, Northern blot, qRT-PCR, Western blot; Luciferase reporter assay, qRT-PCR, Western blot (site GAGAAAACACAGCACACCAAAGA); PMID 16831872, 27756894
- GALNT4 (polypeptide N-acetylgalactosaminyltransferase 4): Luciferase reporter assay, qRT-PCR, Western blot; PMID 28062574
- DKK1 (dickkopf Wnt signaling pathway inhibitor 1): Luciferase reporter assay; PMID 27393149
- FOXG1 (forkhead box G1): Western blot; PMID 25937343
- FOXP1 (forkhead box P1): Luciferase reporter assay, qRT-PCR, Western blot; PMID 24436148
- THBS2 (thrombospondin 2): Luciferase reporter assay, Immunoprecipitaion (IP), Immunofluorescence, qRT-PCR; PMID 33414448
- NR2E1 (nuclear receptor subfamily 2 group E member 1): GFP reporter assay, Immunocytochemistry, Immunoprecipitaion, Luciferase reporter assay, Northern blot, qRT-PCR, Western blot (site ACAUAGUGCUGAAACCAAAGG, ACAUAGUGCUGATTGGTTTCG); PMID 19330006
- CYP4Z1 (cytochrome P450 family 4 subfamily Z member 1): Luciferase reporter assay, qRT-PCR; PMID 27520371
- RAP2A (RAP2A, member of RAS oncogene family): Immunocytochemistry, Luciferase reporter assay, qRT-PCR, Western blot; PMID 27221778
- MTHFD1L (methylenetetrahydrofolate dehydrogenase (NADP+ dependent) 1 like): Luciferase reporter assay, Western blotting (site ACAUGGUGAAAUAGGCCAAAGAU); PMID 37799388
- CPEB3 (cytoplasmic polyadenylation element binding protein 3): Luciferase reporter assay, Western blotting, qRT-PCR, Immunoprecipitaion (IP), RNA-seq (site CCUAGGACAAGACUUACCAAAGG//GACCUUGUCCAGAAAACCAAAGA); PMID 35805200
- SRF (serum response factor): Immunoblot, Luciferase reporter assay, qRT-PCR (site CCAAAGA); PMID 22907787
- CCND1 (cyclin D1): Luciferase reporter assay (site GUGUGUAUCGAGAGGCCAAAGG); PMID 23383271
- MMP13 (matrix metallopeptidase 13): Luciferase reporter assay; PMID 19008124
- ABCC1 (ATP binding cassette subfamily C member 1 (ABCC1 blood group)): Luciferase reporter assay, qRT-PCR, Western blot (site ugAGUUACAGACCAAAGa, ugUCUAUCUGUGGUUUCa); PMID 28098912
- BCL2 (BCL2 apoptosis regulator): Luciferase reporter assay, Western blot (site CACACACACACACACACCAAAGA, CACACACACACACACAAAACCGA); PMID 26660116
- CHMP2B (charged multivesicular body protein 2B): Western blot;qRT-PCR; PMID 20362537
- TGFBI (transforming growth factor beta induced): In situ hybridization, Luciferase reporter assay; PMID 21720722
- SHMT1 (serine hydroxymethyltransferase 1): Luciferase reporter assay, Western blotting (site CCAAAUGUCACCUUCCCAAAGAA); PMID 37799388
- STMN1 (stathmin 1): Reporter assay;Western blot;qRT-PCR; Luciferase reporter assay (site CATCCCCTTCCTAAATATCCAAAGA); PMID 20362537, 24043603
- STAU1 (staufen double-stranded RNA binding protein 1): Western blot; PMID 26089393
- BECN1 (beclin 1): Luciferase reporter assay, qRT-PCR, Western blot; PMID 28337557
- DACT3 (dishevelled binding antagonist of beta catenin 3): Luciferase reporter assay, Western blotting, qRT-PCR (site UCGUUUUCUCUGCUUCCAAAGAC); PMID 35598381
- NOTCH2 (notch receptor 2): Luciferase reporter assay, Northern blot, qRT-PCR, Western blot; PMID 27426040
- TGFBR2 (transforming growth factor beta receptor 2): Luciferase reporter assay, qRT-PCR; Luciferase reporter assay, qRT-PCR, Western blot (site ACCAAAGA, UGGUUUC); Luciferase reporter assay, qRT-PCR, Western blot (site CCAATC, CCAAAG); qRT-PCR, Western blot; Luciferase reporter assay, qRT-PCR, Western blot; PMID 25024357, 27756824, 26315535, 27274768, 32612392
- ID2 (inhibitor of DNA binding 2): Immunoblot, Immunohistochemistry, Luciferase reporter assay, Northern blot, qRT-PCR (site TTGTCAGCCTGCATCACCAGAGA); PMID 22848373
- CDH1 (cadherin 1): Western blot (site CCUAAAGUGCUGCAGCCAAAGAC); Reporter assay;Western blot; Luciferase reporter assay, qRT-PCR, Western blot; Luciferase reporter assay, qRT-PCR (site ACCAAAGA); Western blot, Other, Reporter assay;Western blot, Luciferase reporter assay, qRT-PCR (site GCCTAAAGTGCTGCAGCCAAAGA); PMID 19572217, 20173740, 27447934, 26206264, 28107581, 33758511
- PRKAA1 (protein kinase AMP-activated catalytic subunit alpha 1): Immunofluorescence, qRT-PCR, Western blot; PMID 27394443
- ADIPOQ (adiponectin, C1Q and collagen domain containing): Luciferase reporter assay, qRT-PCR, Western blotting; PMID 33451320
- SOX7 (SRY-box transcription factor 7): Luciferase reporter assay, qRT-PCR, Western blot (site ACCAAAG, UGGUUUC); PMID 28266181
- BCL2L11 (BCL2 like 11): Flow, Immunofluorescence, Luciferase reporter assay, qRT-PCR, Western blot (site UAGGAAAACAAAAAAACCAAAGU, UGGACACACACAUACACCAAAGA); Flow, Immunofluorescence, Luciferase reporter assay, qRT-PCR, Western blot; PMID 24798023, 26660116
- RAB34 (RAB34, member RAS oncogene family): Luciferase reporter assay, Western blot (site ACUGACUUUAUCCAGACCAAAGA, CCCCCAGGCACCGUGCCAAAGAC); Luciferase reporter assay, Microarray, qRT-PCR, Western blot; PMID 19531230, 23627607
- ESR1 (estrogen receptor 1): HITS-CLIP, luciferasereporterassay, westernblotting, qrt-pcr; PMID 33106914
- BACE1 (beta-secretase 1): Luciferase reporter assay, Reporter assay;Other; PMID 18434550
- NOX4 (NADPH oxidase 4): Luciferase reporter assay, qRT-PCR, Western blot; PMID 26315535
- IGF2BP1 (insulin like growth factor 2 mRNA binding protein 1): ELISA, Luciferase reporter assay, qRT-PCR, Western blot; PMID 26547929
- IL6 (interleukin 6): Luciferase reporter assay (site GTTGTTCTCTATGGAGAACTAAAAGT, GTTGTTCTCTATGGAGTAGTATATGT); Luciferase reporter assay, qrt-pcr; PMID 25809226, 31578247
- ACAT1 (acetyl-CoA acetyltransferase 1): Luciferase reporter assay, qRT-PCR, Western blot (site AGAAAAUGUCUGUUUUCCAAAGA); PMID 24028971
- CBX7 (chromobox 7): Chromatin immunoprecipitation, ChIP-seq, Immunoblot, Immunofluorescence, Luciferase reporter assay, qRT-PCR; PMID 26416703
- KLF17 (KLF transcription factor 17): Luciferase reporter assay, Western blot (site aggaGCAUGGAGUUAACUAAAGg ); PMID 23684102

Tested and not found to be a functional target (5):
- BCL6 (BCL6 transcription repressor): Luciferase reporter assay; PMID 19956200
- GRN (granulin precursor): Reporter assay; PMID 20479936
- POU2F2 (POU class 2 homeobox 2): Luciferase reporter assay; PMID 19956200
- VEGFA (vascular endothelial growth factor A): qRT-PCR;Other; PMID 20173740
- VIM (vimentin): Western blot; PMID 20173740

Weak evidence from CLASH, PMID 23622248 (4):
QARS1, KIF1A, BOD1L1, ITGB3BP

Weak evidence from ELISA, Immunohistochemistry, QRTPCR, PMID 25395097 (1):
ALCAM

Weak evidence from ELISA, qRT-PCR, PMID 28031262 (1):
PTX3

Weak evidence from HITS-CLIP, PMID 19536157 (6):
MSR1 OAF RNF146 STX6 TRMT13 VPS8

Weak evidence from HITS-CLIP, PMID 21572407 (1):
PRRX1

Weak evidence from HITS-CLIP, PMID 23313552 (3):
ANP32B EDEM3 ZFAND1

Weak evidence from HITS-CLIP, PMID 23706177 (1):
- CPA4 (carboxypeptidase A4)

Weak evidence from HITS-CLIP, PMID 23824327 (29):
- ACAA2 (acetyl-CoA acyltransferase 2)
- AGAP9 (ArfGAP with GTPase domain, ankyrin repeat and PH domain 9)
- ANKFY1 (ankyrin repeat and FYVE domain containing 1)
- CDK12 (cyclin dependent kinase 12)
- CMKLR1 (chemerin chemokine-like receptor 1)
- EMC1 (ER membrane protein complex subunit 1)
- KIF1C (kinesin family member 1C)
- LRRC15 (leucine rich repeat containing 15)
- MKX (mohawk homeobox)
- NUDT19 (nudix hydrolase 19)
- NUP155 (nucleoporin 155)
- PACS1 (phosphofurin acidic cluster sorting protein 1)
- PAX1 (paired box 1)
- PCMTD2 (protein-L-isoaspartate (D-aspartate) O-methyltransferase domain containing 2)
- PI4K2A (phosphatidylinositol 4-kinase type 2 alpha)
- PIGM (phosphatidylinositol glycan anchor biosynthesis class M)
- SCD5 (stearoyl-CoA desaturase 5)
- SLC19A3 (solute carrier family 19 member 3)
- SLC35B3 (solute carrier family 35 member B3)
- SMU1 (SMU1 DNA replication regulator and spliceosomal factor)
- SOD2 (superoxide dismutase 2)
- SUMO1 (small ubiquitin like modifier 1)
- TESMIN (testis expressed metallothionein like protein)
- TMEM216 (transmembrane protein 216)
- TRIM14 (tripartite motif containing 14)
- UMPS (uridine monophosphate synthetase)
- WDR70 (WD repeat domain 70)
- ZMAT4 (zinc finger matrin-type 4)
- ZNF557 (zinc finger protein 557)

Weak evidence from HITS-CLIP, PMID 27418678 (2):
- COX19 (cytochrome c oxidase assembly factor COX19)
- TTYH1 (tweety family member 1)

Weak evidence from Immunohistochemistry (IHC), PMID 38502673 (1):
- KCNMA1 (potassium calcium-activated channel subfamily M alpha 1)

Weak evidence from Microarray, PMID 17612493 (145):
PLCB4, EEF2K, KLF5, JPT2, RABGAP1, SLC7A2, RASSF8, CA13, FSTL3, CCL19, POU2F1, CERS2, LMNA, TENT5A, F2, TTC7B, SLC2A5, IPO7, SLC25A30, MAGEA2B, NIN, PRKD3, LPXN, ANKRD40CL, IGF2R,
GNAT2, SNX7, WNT8A, CALML5, FERMT1, CCNDBP1, FNBP1, SLC66A3, PELP1, CXXC5, SMARCA1, EOGT, OPTN, SPMIP4, NRIP3, RBFOX2, SLC30A4, MAP1B, ARHGEF10, PLEKHB1, GIP, ACADSB, SYNE1, LRP1, SNAI2,
PDZK1, KLRK1, NKX2-2, MYF6, NBEA, ATG10, SLC22A3, APBB2, CERS4, KCNJ15, MTX3, FBN2, PLPP1, FRMD4B, CUEDC1, FLNB, HTR3A, NAV1, ALDH1A3, KLRC1, EFCAB14, DSP, CDH3, MDM4, MAP3K3,
ATP11C, UHMK1, PTPRK, EP300, ATP6V1C2, TRRAP, HLA-A, EFNA1, SNHG16, MCC, MYLK, AUH, SPI1, DMXL1, BIK, ATL1, RHOV, COL12A1, GPBP1L1, ELF3, STK3, SLC22A5, AVIL, KIF1B, IDS,
SYNE2, E2F7, AKR1B10, SERAC1, RCC2, TBC1D9, TRPM7, PPP4R2, TCL1B, AKR1C8, CMTM2, TAGLN, CYP39A1, NMNAT2, NFATC3, LDLRAP1, PIGB, P4HA2, CAPZA1, MYH9, SYAP1, MN1, POGZ, TBPL1, ZNF407,
ATP7A, SPAG9, SLC39A14, PXDN, WNT6, UGDH, SPTBN1, MORF4L1, NCOR2, CARD19, HOXC12, SLC35E2A, SPON2, SEC23IP, SUMF2, LRRTM1, IREB2, SDC1, NR6A1, TESK2

Weak evidence from Microarray, qRT-PCR, PMID 23798388 (17):
SERPINB9, KLF6, RHAG, TRAK2, HBP1, RYBP, MAP3K8, TAL1, TFRC, RAB8B, ENDOD1, JAK1, CYFIP2, CPEB4, VAMP5, LHFPL2, RHOH

Weak evidence from PAR-CLIP, PMID 21572407 (6):
TMEM245, GIGYF1, CA8, KCNJ2, PNRC2, RELCH

Weak evidence from PAR-CLIP, PMID 22012620 (4):
ARL8B NSUN7 CHMP3 RNF103-CHMP3

Weak evidence from PAR-CLIP, PMID 22100165 (5):
- ATXN7 (ataxin 7)
- GALNTL6 (polypeptide N-acetylgalactosaminyltransferase like 6)
- NPY4R (neuropeptide Y receptor Y4)
- SERINC5 (serine incorporator 5)
- UBE4B (ubiquitination factor E4B)

Weak evidence from PAR-CLIP, PMID 22291592 (1):
- CDH7 (cadherin 7)

Weak evidence from PAR-CLIP, PMID 23446348 (6):
- EN2 (engrailed homeobox 2)
- H2AC13 (H2A clustered histone 13)
- H2AC20 (H2A clustered histone 20)
- H2AC8 (H2A clustered histone 8)
- H3C7 (H3 clustered histone 7)
- IL5 (interleukin 5)

Weak evidence from PAR-CLIP, PMID 23592263 (7):
- IPPK (inositol-pentakisphosphate 2-kinase)
- SERPINH1 (serpin family H member 1)
- SFT2D2 (SFT2 domain containing 2)
- MIGA2 (mitoguardin 2)
- TAOK1 (TAO kinase 1)
- AMOTL1 (angiomotin like 1)
- NFAT5 (nuclear factor of activated T cells 5)

Weak evidence from PAR-CLIP, PMID 26701625 (3):
CGN, MYO1C, ZNF704

Weak evidence from PAR-CLIP, PMID 27292025 (4):
- LOX (lysyl oxidase)
- MAP7 (microtubule associated protein 7)
- REEP4 (receptor accessory protein 4)
- SLC10A3 (solute carrier family 10 member 3)

Weak evidence from Sequencing, PAR-CLIP, PMID 20371350 (3):
- SYNGR2 (synaptogyrin 2)
- H4C8 (H4 clustered histone 8)
- ZBED3 (zinc finger BED-type containing 3)

Weak evidence from Sequencing, PMID 20371350 (13):
- CHSY1 (chondroitin sulfate synthase 1)
- CNOT6 (CCR4-NOT transcription complex subunit 6)
- COLEC12 (collectin subfamily member 12)
- FAIM (Fas apoptotic inhibitory molecule)
- GFOD1 (Gfo/Idh/MocA-like oxidoreductase domain containing 1)
- ID4 (inhibitor of DNA binding 4)
- KMT2D (lysine methyltransferase 2D)
- NIPA1 (NIPA magnesium transporter 1)
- POLR1F (RNA polymerase I subunit F)
- RNF44 (ring finger protein 44)
- SYPL1 (synaptophysin like 1)
- TC2N (tandem C2 domains, nuclear)
- TLNRD1 (talin rod domain containing 1)

Weak evidence from qRT-PCR, PMID 21931274 (2):
MMP2 MMP9
